EC 6.1.1.15, proline---tRNA ligase (SABIO-RK enzyme)
Other names: L-proline:tRNAPro ligase (AMP-forming); prolyl-tRNA synthetase; prolyl-transferRNA synthetase; prolyl-transfer ribonucleate synthetase; proline translase; prolyl-transfer ribonucleic acid synthetase; prolyl-s-RNA synthetase; prolinyl-tRNA ligase
Class: Ligases > Forming carbon-oxygen bonds > Ligases forming aminoacyl-tRNA and related compounds

Reactions measured:
- ATP + L-Proline + tRNA(Pro) <-> Diphosphate + AMP + L-Prolyl-tRNA(Pro)
- ATP + L-Cysteine + tRNA(Cys) <-> Diphosphate + AMP + L-Cysteinyl-tRNA(Cys)
- ATP + Proline <-> Diphosphate + Prolyl-AMP
- ATP + Alanine <-> Diphosphate + Alanyl-AMP
- ATP + Alanine + tRNA(Pro) <-> Diphosphate + AMP + Alanyl-tRNA(Pro)